Pathway figure: Macrophage SCAP Contributes to Metaflammation and Lean NAFLD by Activating STING–NFKB Signaling Pathway
Paper: Macrophage SCAP Contributes to Metaflammation and Lean NAFLD by Activating STING–NF-κB Signaling Pathway. Xinyu Huang, et al. Cell Mol Gastroenterol Hepatol. 2022;14(1):1-26. PMC9117819, GA1
Automatic matches of the figure's words to Homo sapiens gene names (unchecked): TNF, IL6, IL1B, TBK1, STING1, NFKBIA, RELA, SYT1, GORASP1, WNK1

Caption: Figure
